MNXR117741: RXN-12762.c

Reaction: dimethylselenoniopropanoate = H(+) + dimethylselenide + acrylate
Mass and charge balanced.
Compounds:
- dimethylselenoniopropanoate (MNXM11402; metacycM:CPD-13770), C5H10O2Se, charge 0, SMILES C[Se+](C)CCC(=O)[O-]
- H(+) (MNXM1; mnx:PROTON), H, charge 1, SMILES [H+]
- dimethylselenide (MNXM6253; chebi:4610), C2H6Se, charge 0, SMILES C[Se]C
- acrylate (MNXM728199; chebi:37080), C3H3O2, charge -1, SMILES C=CC(=O)[O-]
EC numbers: 4.-.-.-; 4.4.1

The same reaction in each source database:
- MetaCyc RXN-12762: dimethylselenoniopropanoate => dimethyl selenide + acrylate + H+
- ModelSEED rxn23161 (RXN-12762.c): DMSeP = H+ + Acrylate + Dimethyl selenide
